Regulated entity: DOT1L
Type: protein
Organism: Homo sapiens
Identifier: Q8TEK3
Protein name: Histone-lysine N-methyltransferase, H3 lysine-79 specific

Curated causal relations that act on it:
- MLL Fusion (fusion protein) up-regulates the activity of DOT1L by binding.
  Evidence (PMID 18977325; Homo sapiens, pre-B-lymphocyte): Recent studies have identified association of multiple MLL-fusion partners including AF4, AF9, and AF10 with DOT1L, a histone H3K79 methyltransferase.This leads to a model where MLL-AF4 recruits DOT1L to MLL target genes, and promotes methylation of H3K79 at loci with existing H3K4 methylation (i.e., by wildtype MLL or other H3K4 methyltransferases) thus stimulating transcriptional elongation of genes that are normally primed but not fully transcribed.
- MLL-AF4 (fusion protein) up-regulates the activity of DOT1L by binding.
  Evidence (PMID 27856324; Homo sapiens, B-cell leukemia cell): Previously, we found that MLL-AF4 binds to the BCL-2 gene and directly activates it through DOT1L recruitment and increased H3K79me2/3 levels. MLL-AF4 directly controls the active transcription of both BCL-2 and MCL-1 […]. Of all the BCL-2 family members, only BCL-2 and MCL-1 are directly activated by MLL-AF4.
  Evidence (PMID 18977325; Homo sapiens, pre-B-lymphocyte): Recent studies have identified association of multiple MLL-fusion partners including AF4, AF9, and AF10 with DOT1L, a histone H3K79 methyltransferase.This leads to a model where MLL-AF4 recruits DOT1L to MLL target genes, and promotes methylation of H3K79 at loci with existing H3K4 methylation (i.e., by wildtype MLL or other H3K4 methyltransferases) thus stimulating transcriptional elongation of genes that are normally primed but not fully transcribed.
- MLL-AF9 (fusion protein) up-regulates the activity of DOT1L by binding.
  Evidence (PMID 23996074; Mus musculus, bone marrow stem cell): In this work, we have identified and mapped the protein-protein interaction site between DOT1L and MLL fusion proteins, AF9 and ENL.The MLL fusion proteins, AF9 and ENL, activate target genes in part via recruitment of the histone methyltransferase DOT1L (disruptor of telomeric silencing 1-like). It is known that the recruitment of DOT1L results in hypermethylation of H3K79 on the prominent MLL fusion downstream target loci Hoxa9 and Meis1
- MLL-ENL (fusion protein) up-regulates the activity of DOT1L by binding.
  Evidence (PMID 23996074; Mus musculus, bone marrow stem cell): In this work, we have identified and mapped the protein-protein interaction site between DOT1L and MLL fusion proteins, AF9 and ENL. The MLL fusion proteins, AF9 and ENL, activate target genes in part via recruitment of the histone methyltransferase DOT1L (disruptor of telomeric silencing 1-like). It is known that the recruitment of DOT1L results in hypermethylation of H3K79 on the prominent MLL fusion downstream target loci Hoxa9 and Meis1